# (LAraf)2 (Xyl)4
KEGG glycan G00765

[Properties]
* Mass: 810.7
* Composition: (LAraf)2 (Xyl)4

[Cross-references]
* CCSD
* :
* 19819
* 24376
* 24514
* 30172
* 30194
* 30482
* 34276
* 36708
* GlyTouCan:
* G13385GQ
* JCGGDB:
* JCGG-STR025310
